HR 325
Homo sapiens, Comparative Toxicogenomics Database, MeSH C107042

HR 325 results in decreased activity of protein:
- DHODH (PMID 9802339)
